Organism: Pseudomonas aeruginosa PAO1
Location: Periplasmic
General function: bacterial-type flagellum-dependent cell motility
Specific function: motor activity, structural molecule activity

Gene Ontology
Component: bacterial-type flagellum hook; bacterial-type flagellum basal body; bacterial-type flagellum
Function: motor activity; structural molecule activity
Process: bacterial-type flagellum-dependent cell motility

Protein: flagellar hook-basal body complex protein FliE (fliE, PA1100)